Reaction catalysed:
- an L-alpha-D-Hep-(1->3)-L-alpha-D-Hep-(1->5)-[alpha-Kdo-(2->4)]-alpha-Kdo-(2->6)-lipid A + ATP = an L-alpha-D-Hep-(1->3)-4-O-phospho-L-alpha-D-Hep-(1->5)-[alpha-Kdo-(2->4)]-alpha-Kdo-(2->6)-lipid A + ADP + H(+)
Rhea reactions: an L-alpha-D-Hep-(1->3)-L-alpha-D-Hep-(1->5)-[alpha-Kdo-(2->4)]-alpha-Kdo-(2->6)-lipid A + ATP = an L-alpha-D-Hep-(1->3)-4-O-phospho-L-alpha-D-Hep-(1->5)-[alpha-Kdo-(2->4)]-alpha-Kdo-(2->6)-lipid A + ADP + H(+) (RHEA:74087); L-alpha-D-Hep-(1->3)-L-alpha-D-Hep-(1->5)-[alpha-Kdo-(2->4)]-alpha-Kdo-(2->6)-lipid A (E. coli) + ATP = L-alpha-D-Hep-(1->3)-4-O-phospho-L-alpha-D-Hep-(1->5)-[alpha-Kdo-(2->4)]-alpha-Kdo-(2->6)-lipid A (E. coli) + ADP + H(+) (RHEA:74091)
Cofactors recorded on its proteins: Mg(2+) (4)
Pathways recorded on its proteins:
- Bacterial outer membrane biogenesis; LPS core biosynthesis (4)

Swiss-Prot proteins (4 in 4 organisms):
- Escherichia coli: waaP (Q9R9D6)
- Escherichia coli (strain K12): waaP (P25741)
- Pseudomonas aeruginosa (strain ATCC 15692 / DSM 22644 / CIP 104116 / JCM 14847 / LMG 12228 / 1C / PRS 101 / PAO1): waaP (Q9HUF7)
- Salmonella typhimurium (strain LT2 / SGSC1412 / ATCC 700720): waaP (Q06995)

This is EC 2.7.1.235, lipopolysaccharide core heptose(I) kinase.
Class: Transferases (EC 2.-.-.-) > Transferring phosphorus-containing groups (EC 2.7.-.-) > Phosphotransferases with an alcohol group as acceptor (EC 2.7.1.-)
Comments:
- The enzyme catalyzes the phosphorylation of L-glycero-D-manno-heptose I (the first heptose added to the lipid, Hep I) in the biosynthesis of the inner core oligosaccharide of the lipopolysaccharide (endotoxin) of some Gram-negative bacteria.
